MNXR161109: Phospholipid: diacylglycerol acyltransferase (20:5(5Z,8Z,11Z,14Z,17Z)/20:5(5Z,8Z,11Z,14Z,17Z)/22:6(4Z,7Z,10Z,13Z,16Z,19Z))

Reaction: 1,2-Diacyl-sn-glycerol(20:5(5Z,8Z,11Z,14Z,17Z)/20:5(5Z,8Z,11Z,14Z,17Z)) (MNXM1091561) + Phosphatidylethanolamine(16:1(9Z)/22:6(4Z,7Z,10Z,13Z,16Z,19Z)) (MNXM1093864) = Triacylglycerol (20:5(5Z,8Z,11Z,14Z,17Z)/20:5(5Z,8Z,11Z,14Z,17Z)/22:6(4Z,7Z,10Z,13Z,16Z,19Z)) (MNXM1094233) + a 1-acyl-sn-glycero-3-phosphoethanolamine (n-C16:1) (MNXM6601)
Not balanced or not checked.
Compounds:
- 1,2-Diacyl-sn-glycerol(20:5(5Z,8Z,11Z,14Z,17Z)/20:5(5Z,8Z,11Z,14Z,17Z)) (MNXM1091561; biggM:12dgr205n3)
- Phosphatidylethanolamine(16:1(9Z)/22:6(4Z,7Z,10Z,13Z,16Z,19Z)) (MNXM1093864; biggM:pe1619Z226n3)
- Triacylglycerol (20:5(5Z,8Z,11Z,14Z,17Z)/20:5(5Z,8Z,11Z,14Z,17Z)/22:6(4Z,7Z,10Z,13Z,16Z,19Z)) (MNXM1094233; biggM:tag205n3205n3226n3)
- a 1-acyl-sn-glycero-3-phosphoethanolamine (n-C16:1) (MNXM6601; metacycM:CPD0-2151), C21H42NO7P, charge 0, SMILES CCCCCCCCC=CCCCCCC(=O)OC[C@@H](O)COP(=O)([O-])OCC[NH3+]

The same reaction in each source database:
- BiGG PLDAGAT_EPA_EPA_DHA_PE_11_c (Phospholipid: diacylglycerol acyltransferase (20:5(5Z,8Z,11Z,14Z,17Z)/20:5(5Z,8Z,11Z,14Z,17Z)/22:6(4Z,7Z,10Z,13Z,16Z,19Z))): 1-Acyl-sn-glycero-3-phosphoethanolamine (n-C16:1) + Triacylglycerol (20:5(5Z,8Z,11Z,14Z,17Z)/20:5(5Z,8Z,11Z,14Z,17Z)/22:6(4Z,7Z,10Z,13Z,16Z,19Z)) = 1,2-Diacyl-sn-glycerol(20:5(5Z,8Z,11Z,14Z,17Z)/20:5(5Z,8Z,11Z,14Z,17Z)) + Phosphatidylethanolamine(16:1(9Z)/22:6(4Z,7Z,10Z,13Z,16Z,19Z))
